MNXR117876: reaction in the MetaNetX namespace

Reaction: 2 H(+) (MNXM1) + AMP (MNXM728294) + a [glycine-cleavage complex H protein] N6-[(R)-lipoyl]-L-lysine (MNXM7712) = (R)-lipoyl-5'-AMP (MNXM732889) + [glycine cleavage system lipoyl-carrier protein]-L-lysine (MNXM97327)
Mass and charge balanced.
Compounds:
- H(+) (MNXM1; mnx:PROTON), H, charge 1, SMILES [H+]
- AMP (MNXM728294; chebi:456215), C10H12N5O7P, charge -2, SMILES NC1=NC=NC2=C1N=CN2[C@@H]1O[C@H](COP(=O)([O-])[O-])[C@@H](O)[C@H]1O
- a [glycine-cleavage complex H protein] N6-[(R)-lipoyl]-L-lysine (MNXM7712; metacycM:PROTEIN-LIPOYLLYSINE), C14H24N2O2S2*2, charge 0, SMILES [*]N[C@@H](CCCCNC(=O)CCCC[C@H]1CCSS1)C([*])=O
- (R)-lipoyl-5'-AMP (MNXM732889; chebi:83091), C18H25N5O8PS2, charge -1, SMILES NC1=NC=NC2=C1N=CN2[C@@H]1O[C@H](COP(=O)([O-])OC(=O)CCCC[C@@H]2CCSS2)[C@@H](O)[C@H]1O
- [glycine cleavage system lipoyl-carrier protein]-L-lysine (MNXM97327; metacycM:Gcv-H), C6H13N2O*2, charge 1, SMILES [*]N[C@@H](CCCC[NH3+])C([*])=O

The same reaction in each source database:
- MetaCyc RXN-13039: [(R)-lipoyl]adenylate + [glycine cleavage system lipoyl-carrier protein]-L-lysine => a [glycine-cleavage complex H protein] N6-[(R)-lipoyl]-L-lysine + AMP + 2 H+
- ModelSEED rxn41963: Lipoyl-AMP + Gcv-H = AMP + 2 H+ + PROTEIN-LIPOYLLYSINE
